Transcription factor: ZFP36 (ZFP36 zinc finger CCCH-type)
Species: Homo sapiens
Database: OmniPath curated transcription factor targets

Targets, with the resources that list them (8):
- CXCL8 (C-X-C motif chemokine ligand 8): TRRUST; PMID 21593445
- ELAVL1 (ELAV like RNA binding protein 1): TRRUST; PMID 15158469
- HIF1A (hypoxia inducible factor 1 subunit alpha): TRRUST; PMID 19962963
- IL2 (interleukin 2): TRRUST; PMID 15634918
- IL6 (interleukin 6): TRRUST; PMID 21656745
- LATS2 (large tumor suppressor kinase 2): HTRIdb, TRRUST; PMID 20335167
- SERPINB2 (serpin family B member 2): TRRUST; PMID 12578825
- VEGFA (vascular endothelial growth factor A): TRRUST; PMID 21507959, 21656745
